Relationships between neutral and anionic amino acid transporters and metabolism
Amino Acid Transporters as Targets for Cancer Therapy: Why, Where, When, and How. Stefan Bröer. Int J Mol Sci. 2020 Sep;21(17):6156. PMC7503255, F1

Relationships between neutral and anionic amino acid transporters and metabolism. The main amino acid-related metabolic fluxes in cancer cells, such as glycolysis (pink), glutaminolysis (green), nucleobase biosynthesis (red), hexosamine pathway (blue), glutathione biosynthesis (orange), and pentose–phosphate pathway (brown), are shown. Amino acids are depicted in rounded frames. Transporters that feed into these pathways are depicted as blue spheres and their names are shown in italics. Adaptive changes caused by GCN2 activation are shown as double arrows. Reduced flux of carbon from pyruvate to acetyl-CoA is indicated by a dashed arrow. For more detailed depictions of transport mechanisms, see .

Automatic matches of the figure's words to Homo sapiens gene names (unchecked): EIF2AK4, SLC1A5, SLC38A2, SLC7A11, SLC1A4, GPX4
